A tailoring enzyme of natural product biosynthesis.

Organism: Annulohypoxylon truncatum
Cluster: trichobrasilenol, xylarenic acid B, brasilane A, brasilane F (MIBiG BGC0002260)
Cofactors: Heme, Fe

Reaction 1: hydroxylation. Hydroxylation at C-12
  CC(=O)N[C@H]1C(OC/C(C)=C2\CC(C)(C)CC3C2CC[C@@H]3C)O[C@H](CO)[C@@H](O)[C@@H]1O => CC(=O)N[C@H]1C(OCC(CO)=C2CC(C)(C)CC3C2CC[C@@H]3C)O[C@H](CO)[C@@H](O)[C@@H]1O (Brasilane D formation) [intermediate]
  reaction SMARTS: [#6:1]/[#6@@:2]1-[#6:6]2-[#6:7]-[#6:8](-[#6:11]-[#6:12](=[#6:13](-[#6:30])-[#6:14]-[#8:15]-[#6:16]3-[#8:21]-[#6@:20](\[#6:22]-[#8:23])-[#6@@:19](/[#8:24])-[#6@:18](\[#8:25])-[#6@:17]-3/[#7:26]-[#6:27](=[#8:29])-[#6:28])-[#6:5]-2-[#6:4]-[#6:3]-1)(-[#6:10])-[#6:9]>>[#6:1]/[#6@@:2]1-[#6:6]2-[#6:7]-[#6:8](-[#6:11]-[#6:12](=[#6:13](-[#6:30]-[#8])-[#6:14]-[#8:15]-[#6:16]3-[#8:21]-[#6@:20](\[#6:22]-[#8:23])-[#6@@:19](/[#8:24])-[#6@:18](\[#8:25])-[#6@:17]-3/[#7:26]-[#6:27](=[#8:29])-[#6:28])-[#6:5]-2-[#6:4]-[#6:3]-1)(-[#6:9])-[#6:10]
  evidence: Heterologous expression; doi:10.1039/D0CC03950K
Reaction 2: oxidation. Epoxide formation and oxidation
  CC(=O)N[C@H]1C(OC/C(CO)=C2\CC(C)(C)CC3C2CC[C@@H]3C)O[C@H](CO)[C@@H](O)[C@@H]1O => CC(=O)N[C@H]1C(OC[C@@]2(C=O)O[C@@]23CC(C)(C)CC2C3CC[C@@H]2C)O[C@H](CO)[C@@H](O)[C@@H]1O (Brasilane E formation)
  reaction SMARTS: [#6:1]-[#6:2](-[#7:4]/[#6@@:5]1-[#6@@:30](\[#8:31])-[#6@:28](/[#8:29])-[#6@@:25](\[#6:26]-[#8:27])-[#8:24]-[#6:6]-1-[#8:7]-[#6:8]-[#6:9](=[#6:12]1-[#6:19]2-[#6:20]-[#6:21]-[#6@:22](/[#6:23])-[#6:18]-2-[#6:17]-[#6:14](-[#6:16])(-[#6:15])-[#6:13]-1)-[#6:10]-[#8:11])=[#8:3]>>[#6:1]-[#6:2](-[#7:4]/[#6@@:5]1-[#6@@:30](\[#8:31])-[#6@:28](/[#8:29])-[#6@@:25](\[#6:26]-[#8:27])-[#8:24]-[#6:6]-1-[#8:7]-[#6:8]-[#6@:9]1(\[#8]\[#6@@:12]2-1-[#6:19]1-[#6:20]-[#6:21]-[#6@:22](/[#6:23])-[#6:18]-1-[#6:17]-[#6:14](-[#6:15])(-[#6:16])-[#6:13]-2)-[#6:10]=[#8:11])=[#8:3]
  evidence: Heterologous expression; doi:10.1039/D0CC03950K

References: doi:10.1039/D0CC03950K

The enzyme is braC, Cytochrome P450 (MITE MITE0000203; uniprot P9WER2, genpept QOE88885.1).